Pathway figure: Intracellular signaling pathways activated by guidance cues
Paper: RNA-based mechanisms underlying axon guidance. Toshiaki Shigeoka, et al. J Cell Biol. 2013 Sep 30;202(7):991-999. PMC3787380, F2
Possible Mus musculus genes, matched automatically to the figure's text: Rho, Tsc1, Mtor, Loca1, Ng

Caption: Intracellular signaling pathways activated by guidance cues. Members of the Rho subfamily of small GTPases, which includes Rac, Rho, and Cdc42, have been well established to mediate the chemotropic responses of growth cones through controlling cytoskeletal dynamics (). Rac and Rho activate LIM kinase (LIMK) through PAK and ROCK, and LIMK regulates the cofilin-mediated actin depolymerization. The mTOR pathway is also activated by several cue-induced responses through the PI3K and/or MAPKs pathways. mTOR regulates mRNA translation through phosphorylation of downstream targets (; ; ). Cue-induced local mRNA translation modulates other guidance pathways through the spatiotemporal up-regulation of signaling components such as Rho A and cofilin (; ). Arrows do not necessarily indicate direct interactions. Cue, guidance cue; Receptor, guidance cue receptor.
